MNXR102940: Phospholipid: diacylglycerol acyltransferase (18:1(11Z))

Reaction: TG(18:1(11Z)/18:1(9Z)/18:1(11Z)) (MNXM135915) + 1-(11E-octadecenoyl)-sn-glycero-3-phosphate (MNXM732145) = 1,2-Diacyl-sn-glycerol (1-(11Z)-octadecenoyl,2-(9Z)-octadecenoyl, 18:1(11Z)/18:1(9Z)) (MNXM145566) + 1-(11Z)-octadecenoyl,2-(11Z)-octadecenoyl-sn-glycerol 3-phosphate (MNXM145833)
Not balanced or not checked.

The same reaction in each source database:
- BiGG PLDAGAT18111Z1819Z18111Z2 (Phospholipid: diacylglycerol acyltransferase (18:1(11Z))): 1-octadec-11-enoyl-sn-glycerol 3-phosphate + Triacylglycerol (18:1(11Z)/18:1(9Z)/18:1(11Z)) = 1,2-Diacyl-sn-glycerol (1-(11Z)-octadecenoyl,2-(9Z)-octadecenoyl, 18:1(11Z)/18:1(9Z)) + 1-(11Z)-octadecenoyl,2-(11Z)-octadecenoyl-sn-glycerol 3-phosphate
